dxr, 1-deoxy-D-xylulose 5-phosphate reductoisomerase (Escherichia coli K-12)
============================================================

Lipid-related gene in the LIPID MAPS Proteome Database (LMP007574). Gene ID 945019. UniProt P45568.

Synonyms: ECK0172; JW0168; ispC; yaeM
Summary: 1-deoxy-D-xylulose 5-phosphate reductoisomerase (Dxr) catalyzes the first committed step in the methylerythritol phosphate pathway of isoprenoid biosynthesis. [More information is available at EcoCyc: EG12715].
Biophysicochemical Properties: Kinetic parameters: KM=250 uM for DXP {ECO:0000269 PubMed:10787409}; Note=Measured in the presence of manganese ions.; pH dependence: Optimum pH is 7.0-8.5. {ECO:0000269 PubMed:10787409}; Temperature dependence: Optimum temperature is 40-60 degrees Celsius. {ECO:0000269 PubMed:10787409};
Catalytic Activity: 2-C-methyl-D-erythritol 4-phosphate + NADP(+) = 1-deoxy-D-xylulose 5-phosphate + NADPH.
Cofactor: Name=Mg(2+); Xref=ChEBI:CHEBI:18420; Name=Mn(2+); Xref=ChEBI:CHEBI:29035; Name=Co(2+); Xref=ChEBI:CHEBI:48828; Note=Divalent cation. Prefers Mg(2+), Mn(2+) or Co(2+).;
Enzyme Regulation: Inhibited by fosmidomycin.
Function: Catalyzes the NADP-dependent rearrangement and reduction of 1-deoxy-D-xylulose-5-phosphate (DXP) to 2-C-methyl-D-erythritol 4-phosphate (MEP).
Pathway: Isoprenoid biosynthesis; isopentenyl diphosphate biosynthesis via DXP pathway; isopentenyl diphosphate from 1- deoxy-D-xylulose 5-phosphate: step 1/6.
Similarity: Belongs to the DXR family. {ECO:0000305}.
Subunit: Homodimer. {ECO:0000269 PubMed:11741911, ECO:0000269 PubMed:11872159, ECO:0000269 PubMed:12621040, ECO:0000269 PubMed:15339150, ECO:0000269 PubMed:15567415}.
KEGG pathways: Biosynthesis of secondary metabolites; C5 isoprenoid biosynthesis, non-mevalonate pathway; Metabolic pathways; Terpenoid backbone biosynthesis
BioCyc pathways: methylerythritol phosphate pathway; superpathway of geranylgeranyl diphosphate biosynthesis II (via MEP); taxadiene biosynthesis (engineered)
GO function: 1-deoxy-D-xylulose-5-phosphate reductoisomerase activity (IDA); identical protein binding (IDA); manganese ion binding (IDA); metal ion binding (IDA); NADPH binding (IDA)
GO process: isopentenyl diphosphate biosynthetic process, methylerythritol 4-phosphate pathway (IEA); terpenoid biosynthetic process (IEA); ubiquinone biosynthetic process (IDA)
Domains: DXPR_C; DXP_reductoisomerase; DXP_reductoisomerase_C; DXP_reductoisomerase_N; NAD(P)-binding domain